Transferred to 1.3.5.1
EC 1.3.5.4
Class: Oxidoreductases > Acting on the CH-CH group of donors > With a quinone or related compound as acceptor

[Comment]
* Transferred entry: fumarate reductase (quinol), now included in EC 1.3.5.1, succinate dehydrogenase.

[History]
* EC 1.3.5.4 created 2010, modified 2013, deleted 2022
